DGKB (Diacylglycerol kinase beta, Q9Y6T7, 2), Homo sapiens

Lipid metabolism enzyme curated in SwissLipids (SLP:000000916). Curated reactions: 1.

- ATP + 1-octadecanoyl-2-(9Z,12Z-octadecadienoyl)-sn-glycerol => 1-octadecanoyl-2-(9Z,12Z-octadecadienoyl)-sn-glycero-3-phosphate + ADP + H+ [RHEA:40340]